# PDCD1LG2
Organism: Homo sapiens
Identifier: Q9BQ51
Protein name: Programmed cell death 1 ligand 2

Regulation collected from pathway and interaction resources:
- CD274 (Programmed cell death 1 ligand 1) acts on PDCD1LG2 [Cellinker, HINT, Wojtowicz2020; PMID 32822567, 20587542, 28813410]
- CEACAM4 (Cell adhesion molecule CEACAM4) acts on PDCD1LG2 [Cellinker, Wojtowicz2020; PMID 32822567]
- FCAR (Immunoglobulin alpha Fc receptor) acts on PDCD1LG2 [Cellinker, Wojtowicz2020; PMID 32822567]
- ICAM5 (Intercellular adhesion molecule 5) acts on PDCD1LG2 [Cellinker; PMID 32589946]
- TNFRSF11A (Tumor necrosis factor receptor superfamily member 11A) acts on PDCD1LG2 [Cellinker; PMID 32589946]
- AR (Androgen receptor) regulates transcription of PDCD1LG2 [HTRIdb; PMID 20610535]
- FOXP3 (Forkhead box protein P3) regulates transcription of PDCD1LG2 [HTRIdb; PMID 20554955]

Intercellular roles and location: adhesion, cell adhesion, cell surface, cell surface ligand, ecm, extracellular, intracellular, ligand, plasma membrane, plasma membrane transmembrane, receptor, secreted, transmembrane